MIBiG BGC0003373: gramillin A , gramillin B 

Organism: Fusarium graminearum PH-1 (NCBI taxon 229533)
Biosynthetic class: NRPS, Type I (release by macrolactamization)
Locus: NC_026474.1, positions 145658-214990. Evidence linking the locus to the compound: Knock-out studies [doi:10.1021/jacs.8b10017]
Annotation: completeness unknown, quality questionable.

Compounds
- gramillin A : C35H58N8O12S2, 846.3616 Da; SMILES CCCCCCCC[C@H]1C(=O)N[C@H]2CSSC[C@@H](C(=O)OC(=O)CC[C@@H](C(=O)N[C@H](C(=O)N[C@H](C(=O)N[C@H](C(=O)N1)CC(C(=O)N)O)CO)CC(C)C)N)NC2=O; bioactivity: Other; structure evidence: MS/MS [doi:10.1021/jacs.8b10017]; NMR [doi:10.1021/jacs.8b10017]; database ids npatlas:NPA022841
- gramillin B : C36H60N8O12S2, 860.3772 Da; SMILES CCCCCCCC[C@H]1C(=O)N[C@H]2CSSC[C@@H](C(=O)OC(=O)CCC[C@@H](C(=O)N[C@H](C(=O)N[C@H](C(=O)N[C@H](C(=O)N1)CC(C(=O)N)O)CO)CC(C)C)N)NC2=O; bioactivity: Other; structure evidence: MS/MS [doi:10.1021/jacs.8b10017]; NMR [doi:10.1021/jacs.8b10017]; database ids npatlas:NPA022842

References: doi:10.1021/jacs.8b10017